relE regulon
Escherichia coli str. K-12 substr. MG1655, Abasy Atlas

Regulator gene: b1563, mRNA interferase toxin RelE

Activated targets (1):
- RelB-RelE: strong evidence
